Action of testosterone (T) in inducing hepatic steatosis/steatohepatitis
Testosterone protects high-fat/low-carbohydrate diet-induced nonalcoholic fatty liver disease in castrated male rats mainly via modulating endoplasmic reticulum stress. Yue Jia, et al. Am J Physiol Endocrinol Metab. 2018 Apr 1;314(4):E366-E376. PMC5966753, F7

Mechanisms of action of testosterone (T) in inducing hepatic steatosis/steatohepatitis. In our study of HFD-induced steatosis and steatohepatitis in castrated rats, T replacement suppressed the endoplasmic reticulum (ER) stress pathway (PERK, IRE1α, JNK, NF-κB, and CHOP); inhibited production of lipid droplet proteins associated with large lipid droplets (Perilipin 1 and Fsp27); stimulated glycerol-3-phosphate acyltransferase-1 (GPAT-1) expression; and promoted lipid export through enhanced expression of ApoB100, apolipoprotein B-100 (ApoB100), and microsomal triglyceride transfer protein (MTP). CM, chylomicron; NEFA, nonesterified fatty acids; FAS, fatty acid synthase; SREBP-1, sterol regulatory element-binding protein 1; PERK, PKR-like ER kinase; IRE-1α, inositol requiring-1α; CHOP, C/EBP homologous protein; JNK, c-jun NH2-terminal kinase; P65NF-κB, P65 of nuclear factor-κB; PLIN1, perilipin 1; Fsp27, fat-specific protein 27; SCD1, stearoyl-CoA desaturase-1; GPAT1, glycerol-3-phosphate acyltransferase-1; DGAT1, diacylglycerol O-acyltransferase-1; LPA, lysophosphatidic acid; PL, phospholipid; LCFA, long-chain fatty acids; DAG, diacylglycerol; TG, triglyceride; PPARα, peroxisome proliferator-activated receptor α; CPT1a, carnitine palmitoyltransferase 1a; HSL, hormone-sensitive lipase; ATGL, adipose triglyceride lipase.

Candidate Homo sapiens genes, from OCR of the figure and alias matching: ATF6, TG, DGAT1, FAS, EIF2A, XBP1, TRAF2, PPARA, CPT1A
